N-(4-((3-(2-amino-4-pyrimidinyl)-2-pyridinyl)oxy)phenyl)-4-(4-methyl-2-thienyl)-1-phthalazinamine
Homo sapiens, Comparative Toxicogenomics Database, MeSH C555658

N-(4-((3-(2-amino-4-pyrimidinyl)-2-pyridinyl)oxy)phenyl)-4-(4-methyl-2-thienyl)-1-phthalazinamine results in decreased expression of protein:
- CCND1, CCND3, CDK2, CDK4, CDK6 (PMID 33259807)

N-(4-((3-(2-amino-4-pyrimidinyl)-2-pyridinyl)oxy)phenyl)-4-(4-methyl-2-thienyl)-1-phthalazinamine results in increased expression of protein:
- CDKN1A, CDKN1B, CDKN2C, TP53 (PMID 33259807)

Interactions in context:
- N-(4-((3-(2-amino-4-pyrimidinyl)-2-pyridinyl)oxy)phenyl)-4-(4-methyl-2-thienyl)-1-phthalazinamine inhibits the reaction [TPT1 protein binds to TP53 protein] (PMID 33259807)
- N-(4-((3-(2-amino-4-pyrimidinyl)-2-pyridinyl)oxy)phenyl)-4-(4-methyl-2-thienyl)-1-phthalazinamine binds to and results in decreased expression of TPT1 protein (PMID 33259807)

Effects on cell and tissue processes:
- N-(4-((3-(2-amino-4-pyrimidinyl)-2-pyridinyl)oxy)phenyl)-4-(4-methyl-2-thienyl)-1-phthalazinamine results in decreased cellular metabolic process, in MCF-7 Cells (PMID 33259807)
- N-(4-((3-(2-amino-4-pyrimidinyl)-2-pyridinyl)oxy)phenyl)-4-(4-methyl-2-thienyl)-1-phthalazinamine results in decreased cellular metabolic process, in Blood, Cell Line (PMID 33259807)
- N-(4-((3-(2-amino-4-pyrimidinyl)-2-pyridinyl)oxy)phenyl)-4-(4-methyl-2-thienyl)-1-phthalazinamine results in decreased cellular metabolic process, in Ovary, Cell Line (PMID 33259807)
- [N-(4-((3-(2-amino-4-pyrimidinyl)-2-pyridinyl)oxy)phenyl)-4-(4-methyl-2-thienyl)-1-phthalazinamine affects mitotic cell cycle process] which results in increased G0 to G1 transition, in Blood, Cell Line (PMID 33259807)
- [N-(4-((3-(2-amino-4-pyrimidinyl)-2-pyridinyl)oxy)phenyl)-4-(4-methyl-2-thienyl)-1-phthalazinamine affects mitotic cell cycle process] which results in increased G0 to G1 transition, in MCF-7 Cells (PMID 33259807)
- [N-(4-((3-(2-amino-4-pyrimidinyl)-2-pyridinyl)oxy)phenyl)-4-(4-methyl-2-thienyl)-1-phthalazinamine affects mitotic cell cycle process] which results in increased G0 to G1 transition, in Ovary, Cell Line, Tumor (PMID 33259807)
- [N-(4-((3-(2-amino-4-pyrimidinyl)-2-pyridinyl)oxy)phenyl)-4-(4-methyl-2-thienyl)-1-phthalazinamine affects mitotic cell cycle process] which results in decreased G2/M transition of mitotic cell cycle, in Blood, Cell Line (PMID 33259807)
- [N-(4-((3-(2-amino-4-pyrimidinyl)-2-pyridinyl)oxy)phenyl)-4-(4-methyl-2-thienyl)-1-phthalazinamine affects mitotic cell cycle process] which results in increased G2/M transition of mitotic cell cycle, in MCF-7 Cells (PMID 33259807)
- [N-(4-((3-(2-amino-4-pyrimidinyl)-2-pyridinyl)oxy)phenyl)-4-(4-methyl-2-thienyl)-1-phthalazinamine affects mitotic cell cycle process] which results in increased G2/M transition of mitotic cell cycle, in Ovary, Cell Line, Tumor (PMID 33259807)
- N-(4-((3-(2-amino-4-pyrimidinyl)-2-pyridinyl)oxy)phenyl)-4-(4-methyl-2-thienyl)-1-phthalazinamine affects mitotic cell cycle process, in Blood, Cell Line (PMID 33259807)
- N-(4-((3-(2-amino-4-pyrimidinyl)-2-pyridinyl)oxy)phenyl)-4-(4-methyl-2-thienyl)-1-phthalazinamine affects mitotic cell cycle process, in MCF-7 Cells (PMID 33259807)
- N-(4-((3-(2-amino-4-pyrimidinyl)-2-pyridinyl)oxy)phenyl)-4-(4-methyl-2-thienyl)-1-phthalazinamine affects mitotic cell cycle process, in Ovary, Cell Line, Tumor (PMID 33259807)
